MNXR94775: 2-acyl-glycerophospho-glycerol acyltransferase (n-C16:1)

Reaction: (9Z)-hexadecenoate (MNXM1107900) + 2-Acyl-sn-glycero-3-phosphoglycerol (n-C16:1) (MNXM3453) + ATP (MNXM3) = diphosphate (MNXM11) + AMP (MNXM728294) + Phosphatidylglycerol (dihexadec-9-enoyl, n-C16:1) (MNXM739991)
Not balanced or not checked.
Compounds:
- (9Z)-hexadecenoate (MNXM1107900; chebi:32372), C16H29O2, charge -1, SMILES CCCCCC/C=C\CCCCCCCC(=O)[O-]
- 2-Acyl-sn-glycero-3-phosphoglycerol (n-C16:1) (MNXM3453; biggM:2agpg161)
- ATP (MNXM3; chebi:30616), C10H12N5O13P3, charge -4, SMILES NC1=NC=NC2=C1N=CN2[C@@H]1O[C@H](COP(=O)([O-])OP(=O)([O-])OP(=O)([O-])[O-])[C@@H](O)[C@H]1O
- diphosphate (MNXM11; chebi:33019), HO7P2, charge -3, SMILES [H]OP(=O)([O-])OP(=O)([O-])[O-]
- AMP (MNXM728294; chebi:456215), C10H12N5O7P, charge -2, SMILES NC1=NC=NC2=C1N=CN2[C@@H]1O[C@H](COP(=O)([O-])[O-])[C@@H](O)[C@H]1O
- Phosphatidylglycerol (dihexadec-9-enoyl, n-C16:1) (MNXM739991; biggM:pg161), C38H70O10P, charge -1, SMILES CCCCCCC=CCCCCCCCC(=O)OCC(COP(=O)([O-])OCC(O)CO)OC(=O)CCCCCCCC=CCCCCCC

The same reaction in each source database:
- BiGG 2AGPGAT161 (2-acyl-glycerophospho-glycerol acyltransferase (n-C16:1)): AMP C10H12N5O7P + Phosphatidylglycerol (dihexadec-9-enoyl, n-C16:1) + Diphosphate = 2-Acyl-sn-glycero-3-phosphoglycerol (n-C16:1) + ATP C10H12N5O13P3 + Hexadecenoate (n-C16:1)
